Automatic matches of the figure's words to Homo sapiens gene names (unchecked): LRP6, LRP5, PTEN, APC, MTOR, CTNNB1

Caption: Summary of genetic and pharmacological evidence implicating Wnt signaling in developmental cognitive disorders. This diagram depicts the canonical Wnt signaling pathway which consists of Wnt binding to the Frizzled-LRP5/6 co-receptor complex and inhibiting the disassembly of the destruction complex which results in stabilized β-catenin levels, translocation to the nucleus, and initiation of Wnt-dependent gene transcription. Several genes in the canonical Wnt pathway are also identified as high-risk genes associated with autism and intellectual disability (CHD8, DDX3X, and TCF4). Furthermore, listed are a number of pharmacological agents and drugs that target Wnt signaling molecules and can modulate the pathway. Many of the genes listed are shared between different upstream ligand-receptor pathways
Paper: Wnt signaling networks in autism spectrum disorder and intellectual disability. Vickie Kwan, et al. J Neurodev Disord. 2016;8:45. PMC5137220, F1
Pathway figure: Summary of genetic and pharmacological evidence implicating Wnt signaling in developmental cognitive disorders
